The Bacterial Microcompartment Shell/Pore-forming Protein-4 (BMC-SP4) Family (TC 1.S.4)
============================================================

Transporter Classification Database family. Class 1: Channels/Pores; subclass 1.S: .

The Bacterial Microcompartment Shell/Pore-forming Protein-4 (BMC-SP4) Family In the glycyl-radical propanediol (Grp) MCP, the BMC-domain shell proteins [bacterial microcompartment (in reference to the shell protein domain)] assemble to form a polyhedral barrier that encapsulates the enzymatic contents of the MCP. The Grp MCP contains a number of shell proteins with unusual sequence features. GrpU is one such shell protein whose amino acid sequence is particularly divergent from other members of the BMC-domain superfamily of proteins that effectively defines all MCPs. Expression, purification, and subsequent characterization of the protein showed that it binds an iron-sulfur cluster. X-ray crystal structures of two GrpU orthologs provided structural insight into the homohexameric BMC-domain shell proteins of the Grp system. The X-ray structures show that the metal cluster resides in the central pore of the BMC shell protein at a position of broken 6-fold symmetry. The result is a structurally polymorphic iron-sulfur cluster binding site that appears to be unique among metalloproteins studied to date (Thompson et al. 2014).